Organism: Saccharomyces cerevisiae S288C
Source: YHTP2008, clusters from affinity purification and mass spectrometry

Subunits:
- TPI1
- YJL049W

Complex: High-throughput cluster 347